Type: protein
Organism: Homo sapiens

Targets:
1. [this protein] up-regulates ROS (stimulus). PMID 17237347
2. [this protein] up-regulates the quantity of superoxide (small molecule) by chemical modification. PMID 17237347

Regulator: DUOX2
Identifier: Q9NRD8
Protein name: Dual oxidase 2